L-Alanine_biomass (cpd29799) in ModelSEED biochemistry

Formed in:
- L-Alanyl-tRNA <=> tRNA(Ala) + L-Alanine_biomass (rxn31114)
- L-Alanine <=> L-Alanine_biomass (rxn34275)